Curated chemical-gene interactions, Comparative Toxicogenomics Database
Organism: Rattus norvegicus

The compound results in increased activity of protein:
- Cyp1a1, Cyp1a2 (PMID 22813907)

The compound results in increased expression of mRNA:
- Cyp1a1 (PMID 26403959)

The compound results in increased expression of protein:
- Cyp1a1 (PMID 26403959)

Effects on cell and tissue processes:
- the compound results in decreased embryonic skeletal system development, in Fetus, Bone and Bones (PMID 26403959)
- the compound results in increased lipid oxidation, in Liver (PMID 26403959)
- [the compound results in increased lipid oxidation] which results in increased abundance of Malondialdehyde, in Liver (PMID 26403959)
- the compound results in increased negative regulation of eating behavior (PMID 26403959)
- the compound results in decreased ossification involved in bone maturation, in Fetus, Bone and Bones (PMID 26403959)
- the compound results in decreased placenta development, in Uterus (PMID 26403959)

Compound: 1,2,3,5,6,7-hexachloronaphthalene (MeSH C575652)
